One subsystem of Published model T_Maritima, a genome-scale metabolic model of Thermotoga maritima MSB8: 16 reactions and 17 genes.
The model file names no subsystems; reactions are grouped by the subsystem or pathway that their identifiers have in BiGG, VMH, KEGG or MetaCyc, so a group may be only a fragment of its pathway.

1. enolase, EC 4.2.1.11
   D-Glycerate 2-phosphate <-> H2O + Phosphoenolpyruvate  (cytoplasm)
   Genes: TM_0877

2. pyruvate kinase, EC 2.7.1.40
   ADP + H+ + Phosphoenolpyruvate -> ATP + Pyruvate  (cytoplasm)
   Genes: TM_0208

3. L-lactate dehydrogenase, EC 1.1.1.27
   L-Lactate + NAD+ <-> H+ + NADH + Pyruvate  (cytoplasm)
   Genes: TM_1867

4. aldose 1-epimerase (glucose)
   beta D-glucose -> D-Glucose  (cytoplasm)
   Genes: TM_0282

5. hexokinase (D-glucose:ATP), EC 2.7.1.1, 2.7.1.2
   ATP + D-Glucose -> ADP + D-Glucose 6-phosphate + H+  (cytoplasm)
   Genes: TM_1469

6. glucose-6-phosphate isomerase, EC 5.3.1.9
   D-Glucose 6-phosphate <-> D-Fructose 6-phosphate  (cytoplasm)
   Genes: TM_1385

7. phosphofructokinase, EC 2.7.1.11
   ATP + D-Fructose 6-phosphate -> ADP + D-Fructose 1,6-bisphosphate + H+  (cytoplasm)
   Genes: TM_0209

8. fructose-bisphosphate aldolase, EC 4.1.2.13
   D-Fructose 1,6-bisphosphate <-> Dihydroxyacetone phosphate + Glyceraldehyde 3-phosphate  (cytoplasm)
   Genes: TM_0273

9. triose-phosphate isomerase, EC 5.3.1.1
   Dihydroxyacetone phosphate <-> Glyceraldehyde 3-phosphate  (cytoplasm)
   Genes: TM_0689

10. glyceraldehyde-3-phosphate dehydrogenase, EC 1.2.1.12, 1.2.1.59
   Glyceraldehyde 3-phosphate + NAD+ + Phosphate <-> 3-Phospho-D-glyceroyl phosphate + H+ + NADH  (cytoplasm)
   Genes: TM_0688

11. phosphoglycerate kinase, EC 2.7.2.3
   3-Phospho-D-glycerate + ATP <-> 3-Phospho-D-glyceroyl phosphate + ADP  (cytoplasm)
   Genes: TM_0689

12. fructose-bisphosphatase, EC 3.1.3.11
   D-Fructose 1,6-bisphosphate + H2O -> D-Fructose 6-phosphate + Phosphate  (cytoplasm)
   Genes: TM_1415

13. phosphofructokinase (ppi-dependent, EC 2.7.1.90
   D-Fructose 6-phosphate + Diphosphate -> D-Fructose 1,6-bisphosphate + H+ + Phosphate  (cytoplasm)
   Genes: TM_0289

14. glucose-1-phosphate adenylyltransferase, EC 2.7.7.27
   ATP + D-Glucose 1-phosphate + H+ -> ADPglucose + Diphosphate  (cytoplasm)
   Genes: TM_0240 or TM_0239

15. glycogen synthase (ADPGlc), EC 2.4.1.21
   ADPglucose -> ADP + Glycogen + H+  (cytoplasm)
   Genes: TM_0895

16. phosphoglycerate mutase, EC 5.4.2.1, 5.4.2.11, 5.4.2.12
   D-Glycerate 2-phosphate <-> 3-Phospho-D-glycerate  (cytoplasm)
   Genes: TM_1774 or TM_1374

Subsystem: Glycolysis / Gluconeogenesis